Organism: Mus musculus

Ligands in cell-cell communication lists:
Guca2a (Guanylin): listed by Baccin 2020, Cain 2020, CellChatDB v2, CellTalkDB, ConnectomeDB2025, LIANA mouse consensus, NicheNet v1, OmniPath ligrecextra, Skelly 2018, Yuzwa 2016; GUCA signalling; secreted signaling; inferred from the human pair; stimulation; secreted ligand; curators' verdict: not expressed; PMID 22384056, 10845107, 10601865, 11889121, 1346555, 23269669
Guca2b (Guanylate cyclase activator 2B): listed by Baccin 2020, Cain 2020, CellChatDB v2, CellTalkDB, LIANA mouse consensus, NicheNet v1, OmniPath ligrecextra, Skelly 2018; GUCA signalling; secreted signaling; stimulation; secreted ligand; curators' verdict: not expressed; PMID 22384056, 27688649, 21555532, 10845107

Receptor: Gucy2c
Protein name: Guanylyl cyclase C